L-tryptophan biosynthesis in Thermus thermophilus

Class: Amino-acid biosynthesis

Sub-pathway: L-tryptophan from chorismate
Step 2 of 5: Anthranilate phosphoribosyltransferase, gene trpD, UniProt P83827, EC 2.4.2.18
  N-(5-phospho-beta-D-ribosyl)anthranilate + diphosphate = 5-phospho-alpha-D-ribose 1-diphosphate + anthranilate [RHEA:11768]
  Cofactors: Mg(2+)
  Evidence for the pathway: by sequence model
